MNXR171334: reaction in the MetaNetX namespace

Reaction: H(+) + N,N',N''-triacetylchitotrionate = N,N',N''-triacetylchitotriono-1,5-lactone + H2O
Mass and charge balanced.
Compounds:
- H(+) (MNXM1; mnx:PROTON), H, charge 1, SMILES [H+]
- N,N',N''-triacetylchitotrionate (MNXM746991; chebi:143150), C24H40N3O17, charge -1, SMILES CC(=O)N[C@H]1[C@H](O[C@@H]([C@H](O)[C@@H](NC(C)=O)C(=O)[O-])[C@H](O)CO)O[C@H](CO)[C@@H](O[C@@H]2O[C@H](CO)[C@@H](O)[C@H](O)[C@H]2NC(C)=O)[C@@H]1O
- N,N',N''-triacetylchitotriono-1,5-lactone (MNXM746986; chebi:143144), C24H39N3O16, charge 0, SMILES CC(=O)N[C@H]1[C@H](O[C@H]2[C@H](O)[C@@H](NC(C)=O)C(=O)O[C@@H]2CO)O[C@H](CO)[C@@H](O[C@@H]2O[C@H](CO)[C@@H](O)[C@H](O)[C@H]2NC(C)=O)[C@@H]1O
- H2O (WATER; mnx:WATER), H2O, charge 0, SMILES [H]O[H]

The same reaction in each source database:
- Rhea 59560: N,N',N''-triacetylchitotriono-1,5-lactone + H2O = N,N',N''-triacetylchitotrionate + H(+)
